Aminosugars metabolism

Organism: Cryptosporidium hominis TU502
Source: Library of Apicomplexan Metabolic Pathways (LAMP)

The metabolic pathway of aminosugars metabolism in Cryptosporidium species is same as the pathway in Toxoplasma gondii. Cryptosporidium parvum and Cryptosporidium hominis species possess gene orthologs for all the enzymes present in T. gondii except the enzyme 2.4.1.141. The enzyme 2.3.1.4 missing in Plasmodium falciparum and T. gondii is also missing in the Cryptosporidium species. This pathway is important for the post-translational modification, N-linked glycosylation of proteins. N-linked glycosylation is the attachment of oligosaccharide chains to Asn in the tripeptide sequence Asn-X-Ser/Thr (X - any amino acid except Pro) of proteins and this facilitates the correct folding of some proteins.

Sources and fates of metabolites:
- substrate D-Fructose-6P, from Glycolysis
- substrate L-glutamine, from Glutamate metabolism
- product L-glutamate, used in Glutamate metabolism
- substrate UTP, from Pyrimidine metabolism
- substrate Dolichyl phosphate, from N-glycan biosynthesis
- product Dolichyl pyrophosphate, used in N-glycan biosynthesis

Enzymes:
- Glucosamine-phosphate N-acetyltransferase; EC Number: 2.3.1.4; Gene id: Missing in annotation
- Dolichyl-diphosphooligosaccharide-protein glycotransferase; EC Number: 2.4.1.119; Gene id: Chro.20179
- Dolichyl-diphosphooligosaccharide-protein glycotransferase; EC Number: 2.4.1.119; Gene id: Chro.60239
- UDP-GlcNAc:dolichyl-pyrophosphoryl-GlcNAc GlcNAc transferase; EC Number: 2.4.1.141; Gene id: Missing in annotation
- Glutamine-fructose-6-phosphate transaminase; EC Number: 2.6.1.16; Gene id: Chro.10420
- UDP-N-acetylglucosamine diphosphorylase; EC Number: 2.7.7.23; Gene id: Chro.40100
- UDP-N-acetylglucosamine-dolichyl-phosphate N-acetylglucosaminephosphotransferase; EC Number: 2.7.8.15; Gene id: Chro.50156
- Phosphoacetylglucosamine mutase; EC Number: 5.4.2.3; Gene id: Chro.40374
